Choline (part 25 of 28)
Mus musculus, Comparative Toxicogenomics Database, MeSH D002794

- [Methionine deficiency co-treated with Choline deficiency co-treated with Folic Acid deficiency] results in increased expression of TMEM151A mRNA (PMID 20938992)
- [Methionine deficiency co-treated with Choline deficiency co-treated with Folic Acid deficiency] results in increased methylation of TMEM160 gene (PMID 20938992)
- [Methionine deficiency co-treated with Choline deficiency co-treated with Folic Acid deficiency] results in decreased expression of TMEM161A mRNA (PMID 20938992)
- [Methionine deficiency co-treated with Choline deficiency co-treated with Folic Acid deficiency] results in increased methylation of TMEM163 gene (PMID 20938992)
- [Methionine deficiency co-treated with Choline deficiency co-treated with Folic Acid deficiency] results in increased expression of TMEM165 mRNA (PMID 20938992)
- [Methionine deficiency co-treated with Choline deficiency co-treated with Folic Acid deficiency] results in decreased methylation of TMEM168 gene (PMID 20938992)
- [Methionine deficiency co-treated with Choline deficiency co-treated with Folic Acid deficiency] results in increased methylation of TMEM178 gene (PMID 20938992)
- [Methionine deficiency co-treated with Choline deficiency co-treated with Folic Acid deficiency] results in increased expression of TMEM184C mRNA (PMID 20938992)
- [Methionine deficiency co-treated with Choline deficiency co-treated with Folic Acid deficiency] results in decreased methylation of TMEM192 gene (PMID 20938992)
- [Methionine deficiency co-treated with Choline deficiency co-treated with Folic Acid deficiency] results in increased expression of TMEM237 mRNA (PMID 20938992)
- [Methionine deficiency co-treated with Choline deficiency co-treated with Folic Acid deficiency] results in decreased expression of TMEM33 mRNA (PMID 20938992)
- [Methionine deficiency co-treated with Choline deficiency co-treated with Folic Acid deficiency] results in decreased methylation of TMEM39A gene (PMID 20938992)
- [Methionine deficiency co-treated with Choline deficiency co-treated with Folic Acid deficiency] results in increased expression of TMEM40 mRNA (PMID 20938992)
- [Methionine deficiency co-treated with Choline deficiency co-treated with Folic Acid deficiency] results in increased expression of TMEM43 mRNA (PMID 20938992)
- [Methionine deficiency co-treated with Choline deficiency co-treated with Folic Acid deficiency] results in increased expression of TMEM45A mRNA (PMID 20938992)
- [Methionine deficiency co-treated with Choline deficiency co-treated with Folic Acid deficiency] results in increased expression of TMEM45B mRNA (PMID 20938992)
- [Methionine deficiency co-treated with Choline deficiency co-treated with Folic Acid deficiency] results in increased expression of TMEM47 mRNA (PMID 20938992)
- [Methionine deficiency co-treated with Choline deficiency co-treated with Folic Acid deficiency] results in increased methylation of TMEM63A gene (PMID 20938992)
- [Methionine deficiency co-treated with Choline deficiency co-treated with Folic Acid deficiency] results in decreased methylation of TMEM65 gene (PMID 20938992)
- [Methionine deficiency co-treated with Choline deficiency co-treated with Folic Acid deficiency] results in increased expression of TMEM71 mRNA (PMID 20938992)
- [Methionine deficiency co-treated with Choline deficiency co-treated with Folic Acid deficiency] results in increased expression of TMEM86A mRNA (PMID 20938992)
- [Methionine deficiency co-treated with Choline deficiency co-treated with Folic Acid deficiency] results in decreased methylation of TMIE gene (PMID 20938992)
- [Methionine deficiency co-treated with Choline deficiency co-treated with Folic Acid deficiency] results in decreased methylation of and results in increased expression of TMPRSS2 (PMID 20938992)
- [Methionine deficiency co-treated with Choline deficiency co-treated with Folic Acid deficiency] results in decreased methylation of TMPRSS2 gene (PMID 20938992)
- [Methionine deficiency co-treated with Choline deficiency co-treated with Folic Acid deficiency] results in increased expression of TMPRSS2 mRNA (PMID 20938992)
- [Methionine deficiency co-treated with Choline deficiency co-treated with Folic Acid deficiency] results in increased expression of TMPRSS4 mRNA (PMID 20938992)
- [Methionine deficiency co-treated with Choline deficiency co-treated with Folic Acid deficiency] results in increased expression of TMSB10 mRNA (PMID 20938992)
- [Methionine deficiency co-treated with Choline deficiency co-treated with Folic Acid deficiency] results in increased expression of TMSB4X mRNA (PMID 20938992)
- [Methionine deficiency co-treated with Choline deficiency co-treated with Folic Acid deficiency] results in decreased expression of TMT1A mRNA (PMID 20938992)
- [Methionine deficiency co-treated with Choline deficiency co-treated with Folic Acid deficiency] results in decreased expression of TMTC2 mRNA (PMID 20938992)
- [Methionine deficiency co-treated with Choline deficiency co-treated with Folic Acid deficiency] results in decreased methylation of TMUB1 gene (PMID 20938992)
- [Methionine deficiency co-treated with Choline deficiency co-treated with Folic Acid deficiency] results in increased methylation of TMX4 gene (PMID 20938992)
- [Methionine deficiency co-treated with Choline deficiency co-treated with Folic Acid deficiency] results in increased expression of TNC mRNA (PMID 20938992)
- 2-acetoxy-5-(2-4-(trifluoromethyl)phenethylamino)benzoic acid inhibits the reaction [[Choline deficiency co-treated with Ethionine] results in increased expression of TNF protein] (PMID 22575522)
- [3,4,5,3',4'-pentachlorobiphenyl co-treated with Methionine deficiency co-treated with Choline deficiency] results in increased expression of TNF mRNA (PMID 28973532)
- [3,4,5,3',4'-pentachlorobiphenyl co-treated with Methionine deficiency co-treated with Choline deficiency] results in increased expression of TNF protein (PMID 28973532)
- 5-(3-methoxy-5-(4-methoxystyryl)phenoxy)-2,2-dimethylpentanoic acid analog inhibits the reaction [[Methionine deficiency co-treated with Choline deficiency] results in increased expression of TNF protein] (PMID 30745416)
- Atorvastatin inhibits the reaction [[Methionine deficiency co-treated with Choline deficiency] results in increased expression of TNF mRNA] (PMID 37023836)
- Atorvastatin inhibits the reaction [[Methionine deficiency co-treated with Choline deficiency] results in increased expression of TNF protein] (PMID 37023836)
- Bezafibrate inhibits the reaction [[Choline deficiency co-treated with Methionine deficiency] results in increased expression of TNF mRNA] (PMID 18513333)
- Chloroquine inhibits the reaction [Resveratrol inhibits the reaction [[Choline deficiency co-treated with Methionine deficiency] results in increased expression of TNF protein]] (PMID 26498332)
- Chloroquine promotes the reaction [[Choline deficiency co-treated with Methionine deficiency] results in increased expression of TNF mRNA] (PMID 26498332)
- Chloroquine promotes the reaction [[Choline deficiency co-treated with Methionine deficiency] results in increased expression of TNF protein] (PMID 26498332)
- [Choline deficiency co-treated with Ethionine] results in increased expression of TNF protein (PMID 22575522)
- [Choline deficiency co-treated with Folic Acid deficiency co-treated with Methionine deficiency] results in increased expression of TNF mRNA (PMID 29127188)
- [Choline deficiency co-treated with Methionine deficiency] results in increased expression of TNF mRNA (PMID 18513333, 26498332)
- [Choline deficiency co-treated with Methionine deficiency] results in increased expression of TNF protein (PMID 26498332)
- Choline inhibits the reaction [Cadmium Chloride results in increased secretion of TNF protein] (PMID 38241915)
- Emodin inhibits the reaction [[Methionine deficiency co-treated with Choline deficiency] results in increased expression of TNF mRNA] (PMID 37023836)
- Emodin inhibits the reaction [[Methionine deficiency co-treated with Choline deficiency] results in increased expression of TNF protein] (PMID 37023836)
- Fenofibrate inhibits the reaction [[Methionine deficiency co-treated with Choline deficiency] results in increased expression of TNF mRNA] (PMID 19593819)
- fuzheng huayu inhibits the reaction [[Methionine deficiency co-treated with Choline deficiency] results in increased expression of TNF mRNA] (PMID 38042390)
- [Methionine deficiency co-treated with Choline deficiency co-treated with 3,4,5,3',4'-pentachlorobiphenyl] results in increased expression of TNF mRNA (PMID 28163111)
- [Methionine deficiency co-treated with Choline deficiency co-treated with aroclor 1260] results in increased expression of TNF mRNA (PMID 28163111)
- [Methionine deficiency co-treated with Choline deficiency co-treated with Dietary Fats] promotes the reaction [cyanoginosin LR results in increased expression of TNF protein] (PMID 34416350)
- [Methionine deficiency co-treated with Choline deficiency co-treated with Dietary Fats] results in increased expression of TNF protein (PMID 31678261)
- [Methionine deficiency co-treated with Choline deficiency co-treated with Folic Acid deficiency] results in increased expression of TNF mRNA (PMID 20938992)
- [Methionine deficiency co-treated with Choline deficiency] results in increased expression of TNF mRNA (PMID 19593819, 20697377, 22915297)
- [Methionine deficiency co-treated with Choline deficiency] results in increased expression of TNF protein (PMID 30745416, 37023836)
- obeticholic acid inhibits the reaction [[Methionine deficiency co-treated with Choline deficiency] results in increased expression of TNF protein] (PMID 30745416)
- olaparib inhibits the reaction [[Methionine deficiency co-treated with Choline deficiency] results in increased expression of TNF mRNA] (PMID 27984176)
- Quercetin inhibits the reaction [[Methionine deficiency co-treated with Choline deficiency] results in increased expression of TNF mRNA] (PMID 22915297, 25712622)
- Resveratrol inhibits the reaction [[Choline deficiency co-treated with Methionine deficiency] results in increased expression of TNF mRNA] (PMID 26498332)
- Resveratrol inhibits the reaction [[Choline deficiency co-treated with Methionine deficiency] results in increased expression of TNF protein] (PMID 26498332)
- Resveratrol inhibits the reaction [[Methionine deficiency co-treated with Choline deficiency] results in increased expression of TNF protein] (PMID 30745416)
- rhein inhibits the reaction [[Methionine deficiency co-treated with Choline deficiency] results in increased expression of TNF mRNA] (PMID 37023836)
- rhein inhibits the reaction [[Methionine deficiency co-treated with Choline deficiency] results in increased expression of TNF protein] (PMID 37023836)
- Smoke affects the reaction [[Methionine deficiency co-treated with Choline deficiency co-treated with Dietary Fats] results in increased expression of TNF protein] (PMID 31678261)
- Tamoxifen inhibits the reaction [[Methionine deficiency co-treated with Choline deficiency] results in increased expression of TNF mRNA] (PMID 23038002)
- tianhuang inhibits the reaction [[Methionine deficiency co-treated with Choline deficiency] results in increased expression of TNF mRNA] (PMID 38042390)
- [Methionine deficiency co-treated with Choline deficiency co-treated with Folic Acid deficiency] results in increased expression of TNFAIP3 mRNA (PMID 20938992)
- [Methionine deficiency co-treated with Choline deficiency co-treated with Folic Acid deficiency] results in decreased methylation of and results in increased expression of TNFAIP8 (PMID 20938992)
- [Methionine deficiency co-treated with Choline deficiency co-treated with Folic Acid deficiency] results in decreased methylation of TNFAIP8 gene (PMID 20938992)
- [Methionine deficiency co-treated with Choline deficiency co-treated with Folic Acid deficiency] results in increased expression of TNFAIP8 mRNA (PMID 20938992)
- [Methionine deficiency co-treated with Choline deficiency co-treated with Folic Acid deficiency] results in increased expression of TNFAIP8L2 mRNA (PMID 20938992)
- [Methionine deficiency co-treated with Choline deficiency co-treated with Folic Acid deficiency] results in decreased methylation of and results in increased expression of TNFRSF10B (PMID 20938992)
- [Methionine deficiency co-treated with Choline deficiency co-treated with Folic Acid deficiency] results in decreased methylation of TNFRSF10B gene (PMID 20938992)
- [Methionine deficiency co-treated with Choline deficiency co-treated with Folic Acid deficiency] results in increased expression of TNFRSF10B mRNA (PMID 20938992)
- [Methionine deficiency co-treated with Choline deficiency co-treated with Folic Acid deficiency] results in increased expression of TNFRSF11A mRNA (PMID 20938992)
- [Methionine deficiency co-treated with Choline deficiency co-treated with Folic Acid deficiency] results in increased expression of TNFRSF11B mRNA (PMID 20938992)
- [Methionine deficiency co-treated with Choline deficiency co-treated with Folic Acid deficiency] results in increased expression of TNFRSF12A mRNA (PMID 20938992)
- [Methionine deficiency co-treated with Choline deficiency co-treated with Folic Acid deficiency] results in increased expression of TNFRSF19 mRNA (PMID 20938992)
- [Methionine deficiency co-treated with Choline deficiency co-treated with Folic Acid deficiency] results in increased methylation of TNFRSF19 gene (PMID 20938992)
- [Methionine deficiency co-treated with Choline deficiency co-treated with Folic Acid deficiency] results in increased expression of TNFRSF21 mRNA (PMID 20938992)
- [Methionine deficiency co-treated with Choline deficiency co-treated with Folic Acid deficiency] results in decreased methylation of TNFRSF25 gene (PMID 20938992)
- [Methionine deficiency co-treated with Choline deficiency co-treated with Folic Acid deficiency] results in increased expression of TNFRSF26 mRNA (PMID 20938992)
- [Methionine deficiency co-treated with Choline deficiency co-treated with Folic Acid deficiency] results in increased expression of TNFSF13 mRNA (PMID 20938992)
- [Dietary Fats co-treated with Choline deficiency] results in increased expression of TNFSF8 protein (PMID 29246445)
- [Methionine deficiency co-treated with Choline deficiency co-treated with Folic Acid deficiency] results in decreased methylation of TNIP1 gene (PMID 20938992)
- [Methionine deficiency co-treated with Choline deficiency co-treated with Folic Acid deficiency] results in decreased methylation of TNIP2 gene (PMID 20938992)
- [Methionine deficiency co-treated with Choline deficiency co-treated with Folic Acid deficiency] results in increased expression of TNK1 mRNA (PMID 20938992)
- [Methionine deficiency co-treated with Choline deficiency co-treated with Folic Acid deficiency] results in decreased expression of TNK2 mRNA (PMID 20938992)
- [Methionine deficiency co-treated with Choline deficiency co-treated with Folic Acid deficiency] results in decreased expression of TNKS1BP1 mRNA (PMID 20938992)
- [Methionine deficiency co-treated with Choline deficiency co-treated with Folic Acid deficiency] results in decreased expression of TNNC1 mRNA (PMID 20938992)
- [Methionine deficiency co-treated with Choline deficiency co-treated with Folic Acid deficiency] results in increased expression of TNNI2 mRNA (PMID 20938992)
- [Methionine deficiency co-treated with Choline deficiency co-treated with Folic Acid deficiency] results in increased expression of TNNT2 mRNA (PMID 20938992)
- [Methionine deficiency co-treated with Choline deficiency co-treated with Folic Acid deficiency] results in decreased methylation of TNRC6A gene (PMID 20938992)
- [Methionine deficiency co-treated with Choline deficiency co-treated with Folic Acid deficiency] results in decreased methylation of TOE1 gene (PMID 20938992)
- [Methionine deficiency co-treated with Choline deficiency co-treated with Folic Acid deficiency] results in increased expression of TOMM20 mRNA (PMID 20938992)
- [Methionine deficiency co-treated with Choline deficiency co-treated with Folic Acid deficiency] results in increased methylation of TOMM40 gene (PMID 20938992)
- [Methionine deficiency co-treated with Choline deficiency co-treated with Folic Acid deficiency] results in decreased methylation of TOP1 gene (PMID 20938992)
- [Methionine deficiency co-treated with Choline deficiency co-treated with Folic Acid deficiency] results in increased methylation of and results in decreased expression of TOR1AIP1 (PMID 20938992)
- [Methionine deficiency co-treated with Choline deficiency co-treated with Folic Acid deficiency] results in increased methylation of TOR1AIP1 gene (PMID 20938992)
- [Methionine deficiency co-treated with Choline deficiency co-treated with Folic Acid deficiency] results in increased expression of TOX mRNA (PMID 20938992)
- [Methionine deficiency co-treated with Choline deficiency co-treated with Folic Acid deficiency] results in increased expression of TOX3 mRNA (PMID 20938992)
- [Methionine deficiency co-treated with Choline deficiency co-treated with Folic Acid deficiency] results in increased expression of TPCN2 mRNA (PMID 20938992)
- [Methionine deficiency co-treated with Choline deficiency co-treated with Folic Acid deficiency] results in increased expression of TPD52 mRNA (PMID 20938992)
- [Methionine deficiency co-treated with Choline deficiency co-treated with Folic Acid deficiency] results in increased methylation of TPD52L1 gene (PMID 20938992)
- [Methionine deficiency co-treated with Choline deficiency co-treated with Folic Acid deficiency] results in increased expression of TPM1 mRNA (PMID 20938992)
- [Methionine deficiency co-treated with Choline deficiency co-treated with Folic Acid deficiency] results in decreased methylation of and results in increased expression of TPM4 (PMID 20938992)
- [Methionine deficiency co-treated with Choline deficiency co-treated with Folic Acid deficiency] results in decreased methylation of TPM4 gene (PMID 20938992)
- [Methionine deficiency co-treated with Choline deficiency co-treated with Folic Acid deficiency] results in increased expression of TPM4 mRNA (PMID 20938992)
- [Methionine deficiency co-treated with Choline deficiency co-treated with Folic Acid deficiency] results in increased methylation of TPP2 gene (PMID 20938992)
- [Methionine deficiency co-treated with Choline deficiency co-treated with Folic Acid deficiency] results in decreased methylation of TPRG1L gene (PMID 20938992)
- [Methionine deficiency co-treated with Choline deficiency co-treated with Folic Acid deficiency] results in decreased methylation of TPST1 gene (PMID 20938992)
- [Methionine deficiency co-treated with Choline deficiency co-treated with Folic Acid deficiency] results in decreased methylation of TPT1 gene (PMID 20938992)
- [Methionine deficiency co-treated with Choline deficiency co-treated with Folic Acid deficiency] results in increased expression of TPX2 mRNA (PMID 20938992)
- [Methionine deficiency co-treated with Choline deficiency co-treated with Folic Acid deficiency] results in increased methylation of TRA2B gene (PMID 20938992)
- [Methionine deficiency co-treated with Choline deficiency co-treated with Folic Acid deficiency] results in increased expression of TRAIP mRNA (PMID 20938992)
- [Methionine deficiency co-treated with Choline deficiency co-treated with Folic Acid deficiency] results in decreased expression of TRAK1 mRNA (PMID 20938992)
- [Methionine deficiency co-treated with Choline deficiency co-treated with Folic Acid deficiency] results in increased methylation of TRAM2 gene (PMID 20938992)
- [Methionine deficiency co-treated with Choline deficiency co-treated with Folic Acid deficiency] results in decreased expression of TRAP1 mRNA (PMID 20938992)
- [Methionine deficiency co-treated with Choline deficiency co-treated with Folic Acid deficiency] results in increased expression of TRDMT1 mRNA (PMID 20938992)
- [Choline deficiency co-treated with Folic Acid deficiency co-treated with Methionine deficiency] results in increased expression of TREH mRNA (PMID 29127188)
- [Methionine deficiency co-treated with Choline deficiency co-treated with Folic Acid deficiency] results in increased expression of TREH mRNA (PMID 20938992)
- [Methionine deficiency co-treated with Choline deficiency co-treated with Folic Acid deficiency] results in increased expression of TREM1 mRNA (PMID 20938992)
- [Methionine deficiency co-treated with Choline deficiency co-treated with Folic Acid deficiency] results in increased expression of TREM2 mRNA (PMID 20938992)
- [Methionine deficiency co-treated with Choline deficiency co-treated with Folic Acid deficiency] results in increased expression of TREML4 mRNA (PMID 20938992)
- [Methionine deficiency co-treated with Choline deficiency co-treated with Folic Acid deficiency] results in increased expression of TRERF1 mRNA (PMID 20938992)
- [Methionine deficiency co-treated with Choline deficiency co-treated with Folic Acid deficiency] results in increased methylation of TRHDE gene (PMID 20938992)
- [Methionine deficiency co-treated with Choline deficiency co-treated with Folic Acid deficiency] results in increased methylation of TRIAP1 gene (PMID 20938992)
- [Methionine deficiency co-treated with Choline deficiency co-treated with Folic Acid deficiency] results in decreased expression of TRIB1 mRNA (PMID 20938992)
- [Choline deficiency co-treated with Folic Acid deficiency co-treated with Methionine deficiency] results in increased expression of TRIB3 mRNA (PMID 29127188)
- [Methionine deficiency co-treated with Choline deficiency co-treated with Folic Acid deficiency] results in decreased methylation of TRIM11 gene (PMID 20938992)
- [Methionine deficiency co-treated with Choline deficiency co-treated with Folic Acid deficiency] results in increased expression of TRIM13 mRNA (PMID 20938992)
- [Methionine deficiency co-treated with Choline deficiency co-treated with Folic Acid deficiency] results in increased expression of TRIM16 mRNA (PMID 20938992)
- [Methionine deficiency co-treated with Choline deficiency co-treated with Folic Acid deficiency] results in increased expression of TRIM24 mRNA (PMID 20938992)
- [Methionine deficiency co-treated with Choline deficiency co-treated with Folic Acid deficiency] results in increased expression of TRIM27 mRNA (PMID 20938992)
- [Methionine deficiency co-treated with Choline deficiency co-treated with Folic Acid deficiency] results in increased expression of TRIM29 mRNA (PMID 20938992)
- [Methionine deficiency co-treated with Choline deficiency co-treated with Folic Acid deficiency] results in increased expression of TRIM35 mRNA (PMID 20938992)
- [Methionine deficiency co-treated with Choline deficiency co-treated with Folic Acid deficiency] results in increased expression of TRIM36 mRNA (PMID 20938992)
- [Methionine deficiency co-treated with Choline deficiency co-treated with Folic Acid deficiency] results in decreased methylation of TRIM41 gene (PMID 20938992)
- [Methionine deficiency co-treated with Choline deficiency co-treated with Folic Acid deficiency] results in decreased methylation of TRIM45 gene (PMID 20938992)
- [Methionine deficiency co-treated with Choline deficiency co-treated with Folic Acid deficiency] results in increased expression of TRIM6 mRNA (PMID 20938992)
- [Methionine deficiency co-treated with Choline deficiency co-treated with Folic Acid deficiency] results in decreased methylation of TRIM71 gene (PMID 20938992)
- [Methionine deficiency co-treated with Choline deficiency co-treated with Folic Acid deficiency] results in increased methylation of TRIO gene (PMID 20938992)
- [Methionine deficiency co-treated with Choline deficiency co-treated with Folic Acid deficiency] results in decreased methylation of TRIP12 gene (PMID 20938992)
- [Methionine deficiency co-treated with Choline deficiency co-treated with Folic Acid deficiency] results in increased methylation of TRMT1 gene (PMID 20938992)
- [Methionine deficiency co-treated with Choline deficiency co-treated with Folic Acid deficiency] results in increased methylation of TRMT12 gene (PMID 20938992)
- [Methionine deficiency co-treated with Choline deficiency co-treated with Folic Acid deficiency] results in increased methylation of TRMT2A gene (PMID 20938992)
- [Methionine deficiency co-treated with Choline deficiency co-treated with Folic Acid deficiency] results in decreased methylation of TRMT5 gene (PMID 20938992)
- [Methionine deficiency co-treated with Choline deficiency co-treated with Folic Acid deficiency] results in increased expression of TRO mRNA (PMID 20938992)
- [Methionine deficiency co-treated with Choline deficiency co-treated with Folic Acid deficiency] results in decreased methylation of TRP53I11 gene (PMID 20938992)
- [Methionine deficiency co-treated with Choline deficiency co-treated with Folic Acid deficiency] results in decreased methylation of TRPC4AP gene (PMID 20938992)
- [Choline deficiency co-treated with Folic Acid deficiency co-treated with Methionine deficiency] results in increased expression of TRPM4 mRNA (PMID 29127188)
- [Methionine deficiency co-treated with Choline deficiency co-treated with Folic Acid deficiency] results in increased expression of TRPM4 mRNA (PMID 20938992)
- [Methionine deficiency co-treated with Choline deficiency co-treated with Folic Acid deficiency] results in increased expression of TRPS1 mRNA (PMID 20938992)
- [Methionine deficiency co-treated with Choline deficiency co-treated with Folic Acid deficiency] results in increased expression of TRPV2 mRNA (PMID 20938992)
- [Methionine deficiency co-treated with Choline deficiency co-treated with Folic Acid deficiency] results in increased expression of TRPV4 mRNA (PMID 20938992)
- [Methionine deficiency co-treated with Choline deficiency co-treated with Folic Acid deficiency] results in increased methylation of TSC22D1 gene (PMID 20938992)
- [Methionine deficiency co-treated with Choline deficiency co-treated with Folic Acid deficiency] results in increased methylation of TSGA10 gene (PMID 20938992)
- [Methionine deficiency co-treated with Choline deficiency co-treated with Folic Acid deficiency] results in decreased expression of TSHZ1 mRNA (PMID 20938992)
- [Methionine deficiency co-treated with Choline deficiency co-treated with Folic Acid deficiency] results in increased expression of TSHZ3 mRNA (PMID 20938992)
- [Methionine deficiency co-treated with Choline deficiency co-treated with Folic Acid deficiency] results in increased methylation of TSHZ3 gene (PMID 20938992)
- [Methionine deficiency co-treated with Choline deficiency co-treated with Folic Acid deficiency] results in increased methylation of TSNAX gene (PMID 20938992)
- [Methionine deficiency co-treated with Choline deficiency co-treated with Folic Acid deficiency] results in increased expression of TSPAN13 mRNA (PMID 20938992)
- [Methionine deficiency co-treated with Choline deficiency co-treated with Folic Acid deficiency] results in decreased methylation of TSPAN14 gene (PMID 20938992)
- [Methionine deficiency co-treated with Choline deficiency co-treated with Folic Acid deficiency] results in increased methylation of TSPAN17 gene (PMID 20938992)
- [Methionine deficiency co-treated with Choline deficiency co-treated with Folic Acid deficiency] results in increased expression of TSPAN3 mRNA (PMID 20938992)
- [Methionine deficiency co-treated with Choline deficiency co-treated with Folic Acid deficiency] results in increased expression of TSPAN32 mRNA (PMID 20938992)
- [Methionine deficiency co-treated with Choline deficiency co-treated with Folic Acid deficiency] results in decreased methylation of and results in increased expression of TSPAN5 (PMID 20938992)
- [Methionine deficiency co-treated with Choline deficiency co-treated with Folic Acid deficiency] results in decreased methylation of TSPAN5 gene (PMID 20938992)
- [Methionine deficiency co-treated with Choline deficiency co-treated with Folic Acid deficiency] results in increased expression of TSPAN5 mRNA (PMID 20938992)
- [Methionine deficiency co-treated with Choline deficiency co-treated with Folic Acid deficiency] results in increased expression of TSPAN6 mRNA (PMID 20938992)
- [Methionine deficiency co-treated with Choline deficiency co-treated with Folic Acid deficiency] results in increased expression of TSPAN8 mRNA (PMID 20938992)
- [Methionine deficiency co-treated with Choline deficiency co-treated with Folic Acid deficiency] results in decreased methylation of TSPYL1 gene (PMID 20938992)
- [Methionine deficiency co-treated with Choline deficiency co-treated with Folic Acid deficiency] results in increased expression of TSPYL3 mRNA (PMID 20938992)
- [Methionine deficiency co-treated with Choline deficiency co-treated with Folic Acid deficiency] results in increased methylation of TSPYL4 gene (PMID 20938992)
- [Methionine deficiency co-treated with Choline deficiency co-treated with Folic Acid deficiency] results in decreased expression of TSSK5 mRNA (PMID 20938992)
